Equation: 6-diphospho-1D-myo-inositol pentakisphosphate + H2O = 1D-myo-inositol hexakisphosphate + phosphate + H(+)
Left side:
- 6-diphospho-1D-myo-inositol pentakisphosphate [6-diphospho-1D-myo-inositol pentakisphosphate(13−)]: CHEBI:230534; formula C6H6O27P7, charge -13; SMILES O=P([O-])([O-])O[C@H]1[C@@H](OP(=O)([O-])[O-])[C@@H](OP(=O)([O-])[O-])[C@H](OP(=O)([O-])OP(=O)([O-])[O-])[C@@H](OP(=O)([O-])[O-])[C@@H]1OP(=O)([O-])[O-]
- H2O [water]: CHEBI:15377; formula H2O, charge 0; SMILES O
Right side:
- 1D-myo-inositol hexakisphosphate [myo-inositol hexakisphosphate(12−)]: CHEBI:58130; formula C6H6O24P6, charge -12; SMILES O=P([O-])([O-])O[C@H]1[C@H](OP(=O)([O-])[O-])[C@@H](OP(=O)([O-])[O-])[C@H](OP(=O)([O-])[O-])[C@@H](OP(=O)([O-])[O-])[C@H]1OP(=O)([O-])[O-]
- phosphate [hydrogenphosphate]: CHEBI:43474; formula HO4P, charge -2; SMILES O=P([O-])([O-])O
- H(+) [hydron]: CHEBI:15378; formula H, charge 1; SMILES [H+]
Reaction SMILES (left to right): O=P([O-])([O-])O[C@H]1[C@@H](OP(=O)([O-])[O-])[C@@H](OP(=O)([O-])[O-])[C@H](OP(=O)([O-])OP(=O)([O-])[O-])[C@@H](OP(=O)([O-])[O-])[C@@H]1OP(=O)([O-])[O-].[H]O[H]>>O=P([O-])([O-])O[C@H]1[C@H](OP(=O)([O-])[O-])[C@@H](OP(=O)([O-])[O-])[C@H](OP(=O)([O-])[O-])[C@@H](OP(=O)([O-])[O-])[C@H]1OP(=O)([O-])[O-].O=P([O-])([O-])O.[H+]
Status: approved, chemically balanced.

Enzymes curated in Swiss-Prot (8 proteins, 3 organisms):
- Arabidopsis thaliana (Mouse-ear cress): DSP3 (Q681Z2; physiological direction left-to-right; experimental; PMID:35640071); DSP2 (Q84MD6; physiological direction left-to-right; experimental; PMID:35640071); DSP4 (Q940L5; physiological direction left-to-right; experimental; PMID:35640071); DSP5 (Q9FFD7; physiological direction left-to-right; experimental; PMID:35640071); DSP1 (Q9ZVN4; physiological direction left-to-right; experimental; PMID:35468885, PMID:35640071)
- Saccharomyces cerevisiae (strain ATCC 204508 / S288c) (Baker's yeast): SIW14 (P53965; physiological direction left-to-right; experimental; PMID:35640071)
- Oryza sativa subsp. japonica (Rice): DSP2 (Q0DX67; physiological direction left-to-right; by similarity); DSP1 (Q6K461; physiological direction left-to-right; by similarity)

Literature: PMID:35468885, PMID:35640071

Enzyme classification: EC 3.6.1.52, diphosphoinositol-polyphosphate diphosphatase
Rhea entry RHEA:79703.
